RHEA:62556: 4-hydroxyphenylacetate decarboxylase

Enzyme classification: EC 4.1.1.83, 4-hydroxyphenylacetate decarboxylase
Equation: 3,4-dihydroxyphenylacetate + H(+) = 4-methylcatechol + CO2
Left side:
- 3,4-dihydroxyphenylacetate [(3,4-dihydroxyphenyl)acetate]: CHEBI:17612; formula C8H7O4, charge -1; SMILES O=C([O-])Cc1ccc(O)c(O)c1
- H(+) [hydron]: CHEBI:15378; formula H, charge 1; SMILES [H+]
Right side:
- 4-methylcatechol: CHEBI:17254; formula C7H8O2, charge 0; SMILES Cc1ccc(O)c(O)c1
- CO2 [carbon dioxide]: CHEBI:16526; formula CO2, charge 0; SMILES O=C=O
Reaction SMILES (left to right): O=C([O-])CC1=CC(O)=C(O)C=C1.[H+]>>CC1=CC(O)=C(O)C=C1.O=C=O
Status: approved, chemically balanced.
Cross-references: MetaCyc RXN-20409

Enzymes curated in Swiss-Prot (10 proteins, 5 organisms):
- Clostridioides difficile (Peptoclostridium difficile): hpdC, 4-hydroxyphenylacetate decarboxylase small subunit (Q84F15; physiological direction left-to-right; experimental; PMID:11231288, PMID:16878993); hpdB, 4-hydroxyphenylacetate decarboxylase glycyl radical subunit (Q84F16; physiological direction left-to-right; experimental; PMID:11231288, PMID:16878993)
- Clostridium scatologenes: csdC, 4-hydroxyphenylacetate decarboxylase small subunit (Q38HX3; physiological direction left-to-right; experimental; PMID:16878993); csdB, 4-hydroxyphenylacetate decarboxylase glycyl radical subunit (Q38HX4; physiological direction left-to-right; experimental; PMID:16878993)
- Clostridioides difficile (strain 630) (Peptoclostridium difficile): hpdC, 4-hydroxyphenylacetate decarboxylase small subunit (Q18CP4; physiological direction left-to-right; by similarity); hpdB, 4-hydroxyphenylacetate decarboxylase glycyl radical subunit (Q18CP5; physiological direction left-to-right; by similarity)
- Clostridioides difficile (strain CD196) (Peptoclostridium difficile): hpdB, 4-hydroxyphenylacetate decarboxylase glycyl radical subunit (C9XIS5; physiological direction left-to-right; by similarity); hpdC, 4-hydroxyphenylacetate decarboxylase small subunit (C9XIS6; physiological direction left-to-right; by similarity)
- Clostridioides difficile (strain R20291) (Peptoclostridium difficile): hpdB, 4-hydroxyphenylacetate decarboxylase glycyl radical subunit (C9YHW1; physiological direction left-to-right; by similarity); hpdC, 4-hydroxyphenylacetate decarboxylase small subunit (C9YHW2; physiological direction left-to-right; by similarity)

Literature: PMID:11231288, PMID:16878993
